Possible Homo sapiens genes, matched automatically to the figure's text: IGF1, GHR, IGF1R, CS, BNIP3, BNIP3L

Caption: Schematic summary of the major effects of GH/IGF-1 on mitochondrial gene expression: Upon binding of GH to the GHR, the Janus kinase (JAK)-Signal transducer and activator of transcription 5 (STAT5) signaling pathway is activated, leading mostly to increases in IGF-1 transcription. Binding of IGF-1 to the tyrosine kinase IGF-1R stimulates several signaling pathways including the Phosphoinositide-3-kinase (PI3K)/Protein kinase B (PKB or AKT) and Ras/Raf/Mitogen-activated protein kinase (MAPK), involving phosphorylation and dephosphorylation of candidate proteins. This cascade leads to transcriptional activity of genes involved in mitochondrial biogenesis, control of Reactive oxygen species (ROS), cell survival (antiapoptotic), and genes involved in metabolism.
Paper: Effects of GH/IGF on the Aging Mitochondria. Sher Bahadur Poudel, et al. Cells. 2020 Jun;9(6):1384. PMC7349719, F2
Pathway figure: GH/IGF on the Aging Mitochondria
